Class: G protein-coupled receptor

Members:
LPA1 receptor: LPAR1 (lysophosphatidic acid receptor 1)
LPA2 receptor: LPAR2 (lysophosphatidic acid receptor 2)
LPA3 receptor: LPAR3 (lysophosphatidic acid receptor 3)
LPA4 receptor: LPAR4 (lysophosphatidic acid receptor 4)
LPA5 receptor: LPAR5 (lysophosphatidic acid receptor 5)
LPA6 receptor: LPAR6 (lysophosphatidic acid receptor 6)

Target family: Lysophospholipid (LPA) receptors